Target: LRRC7
Organism: Homo sapiens
Identifier: Q96NW7
Protein name: Leucine-rich repeat-containing protein 7

Regulation collected from pathway and interaction resources:
CAMK2A (Calcium/calmodulin-dependent protein kinase type II subunit alpha) acts on LRRC7 [HINT, HPRD, PhosphoPoint, PhosphoSite, SIGNOR, iPTMnet; PMID 11160423, 16120608, 35830796]
CAMK2G (Calcium/calmodulin-dependent protein kinase type II subunit gamma) acts on LRRC7 [HPRD, PhosphoPoint; PMID 16120608]
Signalling regulators without a cited paper, each activates LRRC7: CCK, MAVS, PPIP5K1, RIPK2, TICAM1 [KEGG]
Signalling regulators without a cited paper, each inhibits LRRC7: OTUD5 [KEGG]
AR (Androgen receptor) regulates transcription of LRRC7 [HTRIdb; PMID 20610535]
FOXP3 (Forkhead box protein P3) regulates transcription of LRRC7 [HTRIdb; PMID 20554955]
Phosphorylation at Ser1439 by CAMK2A [HPRD, KEA, SIGNOR; PMID 11160423]
Binding partners, no direction known: ACTN4 [HPRD, SPIKE; PMID 11160423, 16713569]; CNKSR2 [DOMINO, HPRD, Lit-BM-17, SPIKE; PMID 12390249]; CTNND2 [ELM, HINT, HPRD, Lit-BM-17; PMID 10896674, 11729199, 11821434, 22889411, 24550280]; TOR1A [HPRD, SPIKE; PMID 15767459, 17145710]

Intercellular roles and location: ecm, intracellular